Families of one transporter superfamily:

1.C.21 -
1.C.60 -

This is Lantibiotic Bacteriocin (La-Ba) Superfamily (Transporter Classification Database).